Pathway: peptidoglycan biosynthesis
Organism: Pseudarthrobacter chlorophenolicus (strain ATCC 700700 / DSM 12829 / CIP 107037 / JCM 12360 / KCTC 9906 / NCIMB 13794 / A6) (Arthrobacter chlorophenolicus)

Class: Cell wall biogenesis

Member: D-alanine--D-alanine ligase, gene ddl (Achl_2251), UniProt B8HAC4, EC 6.3.2.4
  2 D-alanine + ATP = D-alanyl-D-alanine + ADP + phosphate + H(+) [RHEA:11224]
  Cofactors: Mg(2+), Mn(2+)
  Location: Cytoplasm
  Function: Cell wall formation.
  Evidence for the pathway: by sequence model
Member: Phospho-N-acetylmuramoyl-pentapeptide-transferase, gene mraY (Achl_1568), UniProt B8HGW7, EC 2.7.8.13
  UDP-N-acetyl-alpha-D-muramoyl-L-alanyl-gamma-D-glutamyl-meso-2,6-diaminopimeloyl-D-alanyl-D-alanine + di-trans,octa-cis-undecaprenyl phosphate = di-trans,octa-cis-undecaprenyl diphospho-N-acetyl-alpha-D-muramoyl-L-alanyl-D-glutamyl-meso-2,6-diaminopimeloyl-D-alanyl-D-alanine + UMP [RHEA:28386]
  Cofactors: Mg(2+)
  Location: Cell membrane; Multi-pass membrane protein
  Evidence for the pathway: by sequence model
